Relations of Homo sapiens ZNF766 in Comparative Toxicogenomics Database, through Pathway Commons
This database curates links between chemicals and genes. Its gene-to-gene pairs are inferred by rule, often only because both genes are linked to the same chemical, so the cited papers may not show a direct effect.

ZNF766 has its expression controlled by NOG [PMID 27188386].
ZNF766 is affected by Delta(9)-tetrahydrocannabinol [PMID 29691375]; atrazine [PMID 22378314]; cadmium atom [PMID 35301059]; cyclosporin A [PMID 20106945, 25562108]; dorsomorphin [PMID 27188386]; doxorubicin [PMID 29803840]; ethyl methanesulfonate [PMID 23649840]; formaldehyde [PMID 20655997]; methyl methanesulfonate [PMID 23649840]; ozone [PMID 35430440]; phenylmercury acetate [PMID 26272509, 27188386]; sodium arsenite [PMID 34032870]; valproic acid [PMID 23179753].